Signed pathway graph from BioCarta. Organism: Homo sapiens.

DNA damage activates transcription of (+) IGFBP3; CDKN1A; FHL2; GADD45A; BAX; ABCB1
response to radiation activates or gives rise to (+) TP53; ATM
response to radiation activates transcription of (+) MDM2
ATM activates or gives rise to (+) TP53
HIC1 activates or gives rise to (+) NFKBIB; p53/mSin3A
response to hypoxia activates or gives rise to (+) p53/mSin3A; AKT1
AKT1 activates or gives rise to (+) MDM2
CK-1 activates or gives rise to (+) TP53
HIF-1-alpha/ubiquitin promotes (+) protein ubiquitination (process)
ubiquitin/p53 promotes (+) protein ubiquitination (process)
TFIID/RPA/JNK/p300/p53 is a complex of DNA damage, TP53, TFIID/RPA/JNK/p300
TFIID/RPA/JNK/p300/p53 activates transcription of (+) IGFBP3; CDKN1A; FHL2; GADD45A; BAX; ABCB1
TP53 is released or formed from response to radiation, p53/I-kappa-B-beta
TP53 activates transcription of (+) MDM2
ubiquitin/p53/E2 is a complex of HSPCA, HSPA1A, HSP40, MDM2, ubiquitin, UBE2A, TP53
ubiquitin/p53/E2 promotes (+) protein ubiquitination (process)
ubiquitin/p53/E2/HIF-1-alpha is a complex of MDM2, HIF1A, ubiquitin/p53/E2
ubiquitin/p53/E2/HIF-1-alpha promotes (+) protein ubiquitination (process)
p53/I-kappa-B-beta is a complex of response to radiation, NFKBIB, TP53
p53/I-kappa-B-beta activates or gives rise to (+) NFKBIB; p53/mSin3A

Genes (16): ABCB1, AKT1, ATM, BAX, CDKN1A, DNAJB1P1, FHL2, GADD45A, HIC1, HIF1A, HSPA1A, IGFBP3, MDM2, NFKBIB, TP53, UBE2A

Pathway: hypoxia and p53 in the cardiovascular system